SPRR2G: innate immunity interactions
Curated in InnateDB. Organism: Homo sapiens.

- SUZ12 physically associates with SPRR2G (physical association). anti bait coimmunoprecipitation, epithelial cell, prostate gland, PMID 24457600